RHEA:24801: branched-chain-amino-acid transaminase

Enzyme classification: EC 2.6.1.42, branched-chain-amino-acid transaminase
Equation: L-isoleucine + 2-oxoglutarate = (S)-3-methyl-2-oxopentanoate + L-glutamate
Left side:
- L-isoleucine [L-isoleucine zwitterion]: CHEBI:58045; formula C6H13NO2, charge 0; SMILES CC[C@H](C)[C@H]([NH3+])C(=O)[O-]
- 2-oxoglutarate [2-oxoglutarate(2−)]: CHEBI:16810; formula C5H4O5, charge -2; SMILES O=C([O-])CCC(=O)C(=O)[O-]
Right side:
- (S)-3-methyl-2-oxopentanoate [(S)-3-methyl-2-oxovalerate]: CHEBI:35146; formula C6H9O3, charge -1; SMILES CC[C@H](C)C(=O)C(=O)[O-]
- L-glutamate [L-glutamate(1−)]: CHEBI:29985; formula C5H8NO4, charge -1; SMILES [NH3+][C@@H](CCC(=O)[O-])C(=O)[O-]
Reaction SMILES (left to right): CC[C@H](C)[C@H]([NH3+])C(=O)[O-].O=C([O-])CCC(=O)C(=O)[O-]>>CC[C@H](C)C(=O)C(=O)[O-].[NH3+][C@@H](CCC(=O)[O-])C(=O)[O-]
Status: approved, chemically balanced.
Gene Ontology function: GO:0052656 L-isoleucine:2-oxoglutarate transaminase activity
Cross-references: Reactome R-HSA-70724.7; Reactome R-HSA-508179.5; EcoCyc BRANCHED-CHAINAMINOTRANSFERILEU-RXN; MetaCyc BRANCHED-CHAINAMINOTRANSFERILEU-RXN; KEGG R02199

Enzymes curated in Swiss-Prot (59 proteins, 49 organisms):
- Arabidopsis thaliana (Mouse-ear cress): BCAT1, Branched-chain-amino-acid aminotransferase 1, mitochondrial (Q93Y32); BCAT5, Branched-chain-amino-acid aminotransferase 5, chloroplastic (Q9FYA6); BCAT6, Branched-chain-amino-acid aminotransferase 6 (Q9LPM9); BCAT3, Branched-chain-amino-acid aminotransferase 3, chloroplastic (Q9M401; experimental; PMID:18162591); BCAT2, Branched-chain-amino-acid aminotransferase 2, chloroplastic (Q9M439; experimental; PMID:18318836)
- Homo sapiens (Human): BCAT2, Branched-chain-amino-acid aminotransferase, mitochondrial (O15382; experimental; PMID:8702755); BCAT1, Branched-chain-amino-acid aminotransferase, cytosolic (P54687; physiological direction left-to-right; by similarity)
- Humulus lupulus (European hop): BCAT2, Branched-chain amino acid aminotransferase 2, chloroplastic (K7QHS5; experimental; PMID:23347725); BCAT1, Branched-chain amino acid aminotransferase 1, mitochondrial (K7QKH1; experimental; PMID:23347725)
- Rattus norvegicus (Rat): Bcat2, Branched-chain-amino-acid aminotransferase, mitochondrial (O35854; physiological direction left-to-right; experimental; PMID:8381418, PMID:9165094); Bcat1, Branched-chain-amino-acid aminotransferase, cytosolic (P54690; physiological direction left-to-right; experimental; PMID:8381418)
- Schizosaccharomyces pombe (strain 972 / ATCC 24843) (Fission yeast): eca39, Branched-chain-amino-acid aminotransferase, mitochondrial (O14370; experimental; PMID:9483807)
- Aquifex aeolicus (strain VF5): ilvE, Probable branched-chain-amino-acid aminotransferase (O67733)
- Archaeoglobus fulgidus (strain ATCC 49558 / DSM 4304 / JCM 9628 / NBRC 100126 / VC-16): ilvE, Putative branched-chain-amino-acid aminotransferase (O29329)
- Bacillus subtilis (strain 168): ilvE, Branched-chain-amino-acid transaminase 1 (O31461); ilvK, Branched-chain-amino-acid aminotransferase 2 (P39576)
- Bos taurus (Bovine): BCAT2, Branched-chain-amino-acid aminotransferase, mitochondrial (Q5EA40; by similarity)
- Caenorhabditis elegans: bcat-1, Branched-chain-amino-acid aminotransferase, cytosolic (P54688; curator inference; PMID:26620638)
- Dictyostelium discoideum (Social amoeba): bcaA, Branched-chain-amino-acid aminotransferase (Q54N47; physiological direction left-to-right; by similarity)
- Escherichia coli (strain K12): ilvE, Branched-chain-amino-acid aminotransferase (P0AB80)
- Escherichia coli O157:H7: ilvE, Branched-chain-amino-acid aminotransferase (P0AB82)
- Escherichia coli O6:H1 (strain CFT073 / ATCC 700928 / UPEC): ilvE, Branched-chain-amino-acid aminotransferase (P0AB81)
- Haemophilus influenzae (strain ATCC 51907 / DSM 11121 / KW20 / Rd): ilvE, Branched-chain-amino-acid aminotransferase (P54689)
- Helicobacter pylori (strain ATCC 700392 / 26695) (Campylobacter pylori): ilvE, Branched-chain-amino-acid aminotransferase (O26004)
- Helicobacter pylori (strain J99 / ATCC 700824) (Campylobacter pylori J99): ilvE, Branched-chain-amino-acid aminotransferase (Q9ZJF1)
- Methanocaldococcus jannaschii (strain ATCC 43067 / DSM 2661 / JAL-1 / JCM 10045 / NBRC 100440) (Methanococcus jannaschii): ilvE, Putative branched-chain-amino-acid aminotransferase (Q58414)
- Methanothermobacter thermautotrophicus (strain ATCC 29096 / DSM 1053 / JCM 10044 / NBRC 100330 / Delta H) (Methanobacterium thermoautotrophicum): ilvE, Putative branched-chain-amino-acid aminotransferase (O27481)
- Monosiga brevicollis (Choanoflagellate): 37018, Branched-chain-amino-acid aminotransferase (A9UZ24)
- Mus musculus (Mouse): Bcat2, Branched-chain-amino-acid aminotransferase, mitochondrial (O35855; curator inference; PMID:14755340); Bcat1, Branched-chain-amino-acid aminotransferase, cytosolic (P24288; physiological direction left-to-right; by similarity)
- Mycobacterium leprae (strain TN): ilvE, Probable branched-chain-amino-acid aminotransferase (O32954)
- Mycobacterium tuberculosis (strain ATCC 25618 / H37Rv): ilvE, Branched-chain-amino-acid aminotransferase (P9WQ75)
- Mycobacterium tuberculosis (strain CDC 1551 / Oshkosh): ilvE, Branched-chain-amino-acid aminotransferase (P9WQ74)
- Mycolicibacterium smegmatis (strain ATCC 700084 / mc(2)155) (Mycobacterium smegmatis): ilvE, Branched-chain-amino-acid aminotransferase (A0R066)
- Nematostella vectensis (Starlet sea anemone): v1g246094, Branched-chain-amino-acid aminotransferase (A7SLW1)
- Ovis aries (Sheep): BCAT1, Branched-chain-amino-acid aminotransferase, cytosolic (Q9GKM4; physiological direction left-to-right; by similarity)
- Pongo abelii (Sumatran orangutan) (Pongo pygmaeus abelii): BCAT2, Branched-chain-amino-acid aminotransferase, mitochondrial (Q5REP0; by similarity)
- Pseudomonas aeruginosa (strain ATCC 15692 / DSM 22644 / CIP 104116 / JCM 14847 / LMG 12228 / 1C / PRS 101 / PAO1): ilvE, Branched-chain-amino-acid aminotransferase (O86428)
- Rickettsia bellii (strain RML369-C): ilvE, Probable branched-chain-amino-acid aminotransferase (Q1RIJ2)
- Rickettsia conorii (strain ATCC VR-613 / Malish 7): ilvE, Probable branched-chain-amino-acid aminotransferase (Q92I26)
- Rickettsia felis (strain ATCC VR-1525 / URRWXCal2) (Rickettsia azadi): ilvE, Probable branched-chain-amino-acid aminotransferase (Q4ULR3)
- Rickettsia prowazekii (strain Madrid E): ilvE, Probable branched-chain-amino-acid aminotransferase (O05970)
- Rickettsia typhi (strain ATCC VR-144 / Wilmington): ilvE, Probable branched-chain-amino-acid aminotransferase (Q9AKE5)
- Saccharomyces cerevisiae (strain ATCC 204508 / S288c) (Baker's yeast): BAT1, Branched-chain-amino-acid aminotransferase, mitochondrial (P38891; physiological direction right-to-left; curator inference; PMID:8798704); BAT2, Branched-chain-amino-acid aminotransferase, cytosolic (P47176; physiological direction left-to-right; curator inference; PMID:8798704)
- Salmonella typhi: ilvE, Branched-chain-amino-acid aminotransferase (P0A1A6)
- Salmonella typhimurium (strain LT2 / SGSC1412 / ATCC 700720): ilvE, Branched-chain-amino-acid aminotransferase (P0A1A5)
- Staphylococcus aureus (strain COL): ilvE, Probable branched-chain-amino-acid aminotransferase (Q5HIC1)
- Staphylococcus aureus (strain MRSA252): ilvE, Probable branched-chain-amino-acid aminotransferase (Q6GJB4)
- Staphylococcus aureus (strain MSSA476): ilvE, Probable branched-chain-amino-acid aminotransferase (Q6GBT3)
- Staphylococcus aureus (strain MW2): ilvE, Probable branched-chain-amino-acid aminotransferase (P63513)
- Staphylococcus aureus (strain Mu50 / ATCC 700699): ilvE, Probable branched-chain-amino-acid aminotransferase (P63512)
- Staphylococcus aureus (strain N315): ilvE, Probable branched-chain-amino-acid aminotransferase (P99138)
- Staphylococcus epidermidis (strain ATCC 12228 / FDA PCI 1200): ilvE, Probable branched-chain-amino-acid aminotransferase (Q8CQ78)
- Staphylococcus epidermidis (strain ATCC 35984 / DSM 28319 / BCRC 17069 / CCUG 31568 / BM 3577 / RP62A): ilvE, Probable branched-chain-amino-acid aminotransferase (Q5HRJ8)
- Streptomyces coelicolor (strain ATCC BAA-471 / A3(2) / M145): ilvE, Probable branched-chain-amino-acid aminotransferase (O86505)
- Sus scrofa (Pig): BCAT2, Branched-chain-amino-acid aminotransferase, mitochondrial (O19098; by similarity)
- Synechocystis sp. (strain ATCC 27184 / PCC 6803 / Kazusa): ilvE, Probable branched-chain-amino-acid aminotransferase (P54691)
- Thermotoga maritima (strain ATCC 43589 / DSM 3109 / JCM 10099 / NBRC 100826 / MSB8): ilvE, Probable branched-chain-amino-acid aminotransferase (P74921)

Literature: PMID:5922965, PMID:4968655, PMID:13034817, PMID:4979711, PMID:5943594
